Organism: Saccharomyces cerevisiae S288C
Source: CYC2008 curated catalogue

Subunits:
DDC1
MEC3
RAD17

Method: Affinity Capture-Western
References: PMID 12672803

Complex: Rad17p/Ddc1p/Mec3p complex